Organism: Homo sapiens
Source: CellPhoneDB v5

Ligand -> receptor pairs (+ joins subunits):
MSTN -> ACVR1B+ACVR2B (ligand-receptor; PMID 22710174)
MSTN -> TGFBR1+ACVR2A (ligand-receptor; PMID 22710174)
MSTN -> TGFBR1+ACVR2B (ligand-receptor; PMID 22710174)
GDF9 -> TGFBR1+BMPR2 (ligand-receptor; PMID 12135884)
GDF11 -> ACVR1B+ACVR2A (ligand-receptor; PMID 22710174)
GDF11 -> ACVR1B+ACVR2B (ligand-receptor; PMID 22710174)
GDF11 -> TGFBR1+ACVR2A (ligand-receptor; PMID 22710174)
GDF11 -> TGFBR1+ACVR2B (ligand-receptor; PMID 22710174)
GDF1 -> ACVR1B+ACVR2B (ligand-receptor; PMID 22710174)
GDF5 -> BMPR1B+BMPR2 (ligand-receptor; PMID 22710174)
GDF5 -> BMPR1A+ACVR2A (ligand-receptor; PMID 22710174)
GDF5 -> BMPR1A+ACVR2B (ligand-receptor; PMID 22710174)
GDF5 -> BMPR1B+ACVR2A (ligand-receptor; PMID 22710174)
GDF5 -> BMPR1B+ACVR2B (ligand-receptor; PMID 22710174)
GDF10 -> ACVR1B+ACVR2B (ligand-receptor; PMID 22710174)
GDF6 -> BMPR1A+BMPR2 (ligand-receptor; PMID 22710174)
GDF6 -> BMPR1B+BMPR2 (ligand-receptor; PMID 22710174)
GDF6 -> BMPR1A+ACVR2A (ligand-receptor; PMID 22710174)
GDF6 -> BMPR1B+ACVR2A (ligand-receptor; PMID 22710174)
GDF6 -> BMPR1B+ACVR2B (ligand-receptor; PMID 22710174)
GDF7 -> BMPR1A+BMPR2 (ligand-receptor; PMID 22710174)
GDF7 -> BMPR1B+BMPR2 (ligand-receptor; PMID 22710174)
GDF7 -> BMPR1A+ACVR2A (ligand-receptor; PMID 22710174)
GDF7 -> BMPR1A+ACVR2B (ligand-receptor; PMID 22710174)
GDF7 -> BMPR1B+ACVR2A (ligand-receptor; PMID 22710174)
GDF7 -> BMPR1B+ACVR2B (ligand-receptor; PMID 22710174)
GDF3 -> ACVR1B+ACVR2B (ligand-receptor; PMID 22710174)
GDF2 -> ACVRL1+ACVR2A (ligand-receptor; PMID 25136781)
GDF2 -> ACVRL1+BMPR2 (ligand-receptor; PMID 22710174)

Ligand-side genes: GDF1 (Embryonic growth/differentiation factor 1); GDF10 (Growth/differentiation factor 10); GDF11 (Growth/differentiation factor 11); GDF2 (Growth/differentiation factor 2); GDF3 (Growth/differentiation factor 3); GDF5 (Growth/differentiation factor 5); GDF6 (Growth/differentiation factor 6); GDF7 (Growth/differentiation factor 7); GDF9 (Growth/differentiation factor 9); MSTN (Growth/differentiation factor 8)
Receptor genes: ACVR1B (Activin receptor type-1B); ACVR2A (Activin receptor type-2A); ACVR2B (Activin receptor type-2B); ACVRL1 (Activin receptor type-1-like); BMPR1A (Bone morphogenetic protein receptor type-1A); BMPR1B (Bone morphogenetic protein receptor type-1B); BMPR2 (Bone morphogenetic protein receptor type-2); TGFBR1 (TGF-beta receptor type-1)

Signalling family: Signaling by Growth differentiation factor